Pathway figure: De Novo Characterization of the Spleen Transcriptome of the Large Yellow Croaker (Pseudosciaena crocea) and Analysis of the Immune Relevant Genes and Pathways Involved in the Antiviral Response
Paper: De Novo Characterization of the Spleen Transcriptome of the Large Yellow Croaker (Pseudosciaena crocea) and Analysis of the Immune Relevant Genes and Pathways Involved in the Antiviral Response. Yinnan Mu, et al. PLoS One. 2014;9(5):e97471. PMC4018400, Figure 4
Text mining of the figure suggests these Homo sapiens genes: TLR4, TLR1, TLR2, TLR5, TLR7, TLR8, MYD88, TLR9, TLR3, IRAK4, TRAF6, TRAF3, FADD, TAB2, TAB1, TBK1, IRF3

Caption: The putative Toll-like receptor and RIG-I-like receptor signaling pathways of the large yellow croaker were constructed based on the knowledge of TLR signaling in mammalian species. However, most interactions need to be confirmed experimentally.
